Ortholog: podocan
KEGG ortholog K25037
Symbol: PODN

Functional classification
  KEGG Orthology (KO) > Brite Hierarchies > Protein families: signaling and cellular processes > Proteoglycans
  Proteoglycans > Extracellular matrix (ECM) proteoglycans > Small leucine-rich proteoglycan (SLRP) family > class V

Genes in model organisms
  Homo sapiens (human): PODN
  Mus musculus (house mouse): Podn
  Rattus norvegicus (rat): Podn
  Danio rerio (zebrafish): podn

Cross-references
  GO: 0005518

References
  Ross MD et al. Podocan, a novel small leucine-rich repeat protein expressed in the sclerotic glomerular lesion of experimental HIV-associated nephropathy. J Biol Chem 278:33248-55 (2003) PMID:12796502
